Curated chemical-gene interactions, Comparative Toxicogenomics Database
Organism: Cavia

Interactions in context:
- [Ascorbic Acid co-treated with the compound] affects the activity of HMGCR protein (PMID 1669016)

Compound: ammonium metavanadate (MeSH C101036)
